Causal activity model. Organism: Homo sapiens.

1. BMP binding, enabled by UCMA [PMID 29563538]
   occurs in: cytoplasm [PMID 29563538]
   part of: negative regulation of SMAD protein signal transduction [PMID 29563538]

Gene products: UCMA

Model: PMID:29563538_LN_enabled by Ucma Mmus